Candidate Homo sapiens genes, from OCR of the figure and alias matching: BCAP31, SLC25A1, BFSP2, PSEN2, TFF1, TAS2R64P

Caption: A proposed model for the contribution of SlBAP31s to chloroplast accumulation of SlPSBW2.Preproteins such as PsbWs, which contain an N-terminal chloroplast transit peptide (CTP) recognized by TOC receptors, are translocated across the outer envelope through the TOC75 channel, a process referred to as the conventional CTP-mediated chloroplast protein import pathway. In this study, SlBAP31s are induced by heat stress and interact with both the chloroplast translocon component SlTOC75 and SlPSBW2. These results raise the possibility that SlBAP31s may promote the chloroplast accumulation of SlPSBW2, but not SlPSBW1, via SlTOC75, although direct experimental evidence for this pathway is still lacking (indicated by “?”). The greater accumulation of SlPSBW2 likely plays a major role in maintaining the stability of PSII–LHCII supercomplexes
Paper: Tomato B cell receptor-associated protein 31 homologs enhance thermotolerance by promoting chloroplast PSBW accumulation and stabilizing the PSII–LHCII complex. Chong Chen, et al. Plant Commun. 2026 Jun 08;7(6). PMC13261674, F7
Pathway figure: Proposed model for the contribution of SlBAP31s to chloroplast accumulation of SlPSBW2
